Data on one enzyme class from the literature (BRENDA) (part 1 of 4)

Natural substrates and products:
- (MTHFD1) is a trifunctional enzyme that interconverts tetrahydrofolate derivatives for nucleotide synthesis; Homo sapiens [Christensen 2009]
- MTHFD2L catalyzes the oxidation of 5,10-methylenetetrahydrofolate (CH2-THF) in adult mammalian mitochondria. Enzyme MTHFD2L is bifunctional, possessing both methylenetetrahydrofolate dehydrogenase and methenyltetrahydrofolate cyclohydrolase activities, cf. EC 3.5.4.9; Mus musculus, Mus musculus C57BL/6 [Shin 2014]
- MTHFD2L catalyzes the oxidation of 5,10-methylenetetrahydrofolate in adult mammalian mitochondria. Enzyme MTHFD2L is bifunctional, possessing both methylenetetrahydrofolate dehydrogenase and methenyltetrahydrofolate cyclohydrolase activities, cf. EC 3.5.4.9; Rattus norvegicus [Shin 2014]
- dehydrogenase and cyclohydrogenase activities are contained in the single bifunctional protein DHCH1; Leishmania major [Murta 2009]
- the presence of cytoplasmic and mitochondrial isoforms of a trifunctional dehydrogenase-cyclohydrolase-synthetase support a model wherin the mitochondria can produce fromate which can be used by the cytoplasmic enzymes for the synthesis of purins and for methylation reactions; Saccharomyces cerevisiae [Christensen 2008]
- 5,10-methylene tetrahydrofolate + NAD+ <=> 5,10-methenyl tetrahydrofolate + NADH + H+ (bifunctional enzyme exhibits dehydrogenase and cyclohydrogenase activities); Homo sapiens [Christensen 2008]
- 5,10-methylene tetrahydrofolate + NADP+ <=> 5,10-methenyl tetrahydrofolate + NADPH (trifunctional enzyme exhibits synthetase, dehydrogenase and cyclohydrolase activities); Saccharomyces cerevisiae [Christensen 2008]
- 5,10-methylene tetrahydrofolate + NADP+ <=> 5,10-methenyl tetrahydrofolate + NADPH + H+ (DH activity); Leishmania major [Murta 2009]
- 5,10-methylene tetrahydrofolate + NADP+ <=> 5,10-methenyl tetrahydrofolate + NADPH + H+ (trifunctional enzyme exhibits synthetase, dehydrogenase and cyclohydrogenase activities); Homo sapiens [Christensen 2008]
- 5,10-methylene tetrahydrofolate + NADP+ <=> 5,10-methenyltetrahydrofolate + NADPH (dehydrogenase activity of MTHFD1); Homo sapiens [Christensen 2009]
- 5,10-methylene-tetrahydrofolate + NAD+ <=> 5,10-methenyl-tetrahydrofolate + NADH (combined cofactors NAD+, Mg2+, and phosphate mimic the binding of NADP+ in NADP(+)-dependent dehydrogenase; product: 50-60% channeled to the cyclohydrolase to form formyltetrahydrofolate); Homo sapiens [Christensen 2008]
- 5,10-methylene-tetrahydrofolate + NADP+ -> 5,10-methenyl-tetrahydrofolate + NADPH + H+ (product: 10-formyl tetrahydrofolate (10-CHO-THF)is the product of subsequently active methenyltetrahydrofolate cyclohydrolase, ATP-dependent formate-tetrahydrofolate ligase catalyzes an alternative one step reaction from tetrahydrofolate + format to 10-formyl tetrahydrofolate); Leishmania major [Murta 2009]
- 5,10-methylene-tetrahydrofolate + NADP+ <=> 5,10-methenyl-tetrahydrofolate + NADPH + H+ (product: the cyclohydrolase forms formyltetrahydrofolate); Homo sapiens [Christensen 2008]
- 5,10-methylenetetrahydrofolate + NAD+ -> 5,10-methenyltetrahydrofolate + NADH + H+; Bombyx mori [Haque 2019]
- 5,10-methylenetetrahydrofolate + NAD+ <=> 5,10-methenyltetrahydrofolate + NADH + H+; Mus musculus, Rattus norvegicus, Mus musculus C57BL/6 [Shin 2014]
- 5,10-methylenetetrahydrofolate + NADP+ -> 5,10-methenyltetrahydrofolate + NADPH + H+; Sus scrofa, Saccharomyces cerevisiae, Ovis aries, Oryctolagus cuniculus, Photobacterium phosphoreum, Enterococcus faecium, Escherichia coli, Escherichia coli B / ATCC 11303, Moorella thermoacetica, Clostridium cylindrosporum, Salmonella enterica subsp. enterica serovar Typhimurium, Mus musculus, Bos taurus, Gallus gallus bankiva, Elaphe quadrivirgata, Hyphomicrobium zavarzinii, Hyphomicrobium zavarzinii ZV580, Thermoplasma acidophilum, Homo sapiens, Rattus norvegicus, Clostridium perfringens, Bombyx mori [Paukert 1980, Villar 1985, Tan 1977, Pawelek 1996, Albrecht 1968, Harvey 1975, Ljungdahl 1980, Uyeda 1967, O'Brien 1973, Dalal 1967, Ramasastri 1962, Ross 1984, Gardam 1988, Paukert 1976, Yoshida 1972, Pawelek 1998, Goenrich 2002, Lee 2011, Bolusani 2011, Aluri 2016, Shin 2017, Cui 2020, Haque 2019]
- 5,10-methylenetetrahydrofolate + NADP+ -> 5,10-methenyltetrahydrofolate + NADPH + H+ (the enzyme is involved in the folate recycling pathway); Escherichia coli, Escherichia coli K12 [Sah 2018]
- 5,10-methylenetetrahydrofolate + NADP+ <=> 5,10-methenyltetrahydrofolate + NADPH + H+; Bos taurus, Homo sapiens, Leishmania major, Leishmania major Fridlin, Mus musculus, Rattus norvegicus, Mus musculus C57BL/6 [Yeh 1965, Christensen 2008, Eadsforth 2012, Shin 2014]

Substrates and products:
- enzyme MTHFD2L uses the mono- and polyglutamylated forms of 5,10-methylenetetrahydrofolate with similar catalytic efficiencies; Rattus norvegicus [Shin 2014]
- enzyme MTHFD2Luses the mono- and polyglutamylated forms of 5,10-methylenetetrahydrofolate with similar catalytic efficiencies; Mus musculus, Mus musculus C57BL/6 [Shin 2014]
- the recombinant Bombyx mori MTHFD (bmMTHFD) recognizes 5,10-methylenetetrahydrofolate and 5,10-methenyltetrahydrofolate as substrates in the presence of NADP+ as well as NAD+; Bombyx mori [Haque 2019]
- (6R,S)-5,10-methylenetetrahydrofolate + NADP+ -> 5,10-methenyltetrahydrofolate + NADPH + H+ (monofunctional enzyme, no methenyltetrahydrofolate cyclohydrolase activity); Clostridium perfringens [Aluri 2016]
- 5,10-methylenetetrahydrofolate + NAD+ <=> 5,10-methenyltetrahydrofolate + NADH + H+; Photobacterium phosphoreum [Pawelek 1996]
- 5,10-methylenetetrahydrofolate + NADP+ -> 5,10-methenyltetrahydrofolate + NADPH + H+; Sus scrofa, Arthrobacter globiformis, Thermoplasma acidophilum, Escherichia coli, Escherichia coli K12 [MacKenzie 1980, Casaite 2004, Kim 2008, Sah 2015, Sah 2018]
- 5,10-methylenetetrahydrofolate + NADP+ -> 5,10-methenyltetrahydrofolate + NADPH + H+ (deuterated folate substrate also); Homo sapiens [Pawelek 1998]
- 5,10-methylenetetrahydropteroate + NADP+ -> 5,10-methenyltetrahydropteroate + NADPH; Clostridium cylindrosporum [Uyeda 1967]
- 5,10-methylenetetrahydropteroylglutamate + NAD+ -> 5,10-methenyltetrahydropteroylglutamate + NADH + H+ (NAD+-dependent dehydrogenase activity of MTHFD2 is 8.5fold higher than its NADP+-dependent activity); Homo sapiens [Shin 2017]
- 5,10-methylenetetrahydropteroylglutamate + NAD+ -> 5,10-methenyltetrahydropteroylglutamate + NADH + H+ (NAD+-dependent dehydrogenase activity of MTHFD2L is 3.4fold higher than its NADP+-dependent activity under saturating substrate conditions); Homo sapiens [Shin 2017]
- 5,10-methylenetetrahydropteroylglutamate + NADP+ -> 5,10-methenyltetrahydropteroylglutamate + NADPH + H+ (NAD+-dependent dehydrogenase activity of MTHFD2 is 8.5fold higher than its NADP+-dependent activity); Homo sapiens [Shin 2017]
- 5,10-methylenetetrahydropteroylglutamate + NADP+ -> 5,10-methenyltetrahydropteroylglutamate + NADPH + H+ (NAD+-dependent dehydrogenase activity of MTHFD2L is 3.4fold higher than its NADP+-dependent activity under saturating substrate conditions); Homo sapiens [Shin 2017]
- 5,10-methylenetetrahydropteroylpentaglutamate + NAD+ -> 5,10-methenyltetrahydropteroylpentaglutamate + NADH + H+ (NAD+-dependent dehydrogenase activity of MTHFD2 with the substrate 5,10-methylenetetrahydropteroylglutamate is 8.5fold higher than its NADP+-dependent activity. While the NAD+-dependent activity of MTHFD2 slightly decreases, its maximal NADP+-dependent activity considerably increases with 5,10-methylenetetrahydropteroylpentaglutamate compared to 5,10-methylenetetrahydropteroylglutamate); Homo sapiens [Shin 2017]
- 5,10-methylenetetrahydropteroylpentaglutamate + NAD+ -> 5,10-methenyltetrahydropteroylpentaglutamate + NADH + H+ (NAD+-dependent dehydrogenase activity of MTHFD2L with the substrate 5,10-methylenetetrahydropteroylglutamate is 3.4fold higher than its NADP+-dependent activity under saturating substrate conditions. While the NAD+-dependent activity of MTHFD2 slightly decreases, its maximal NADP+-dependent activity considerably increases with 5,10-methylenetetrahydropteroylpentaglutamate compared to 5,10-methylenetetrahydropteroylglutamate); Homo sapiens [Shin 2017]
- 5,10-methylenetetrahydropteroylpentaglutamate + NADP+ -> 5,10-methenyltetrahydropteroylpentaglutamate + NADPH + H+ (NAD+-dependent dehydrogenase activity of MTHFD2 with the substrate 5,10-methylenetetrahydropteroylglutamate is 8.5fold higher than its NADP+-dependent activity. While the NAD+-dependent activity of MTHFD2 slightly decreases, its maximal NADP+-dependent activity considerably increases with 5,10-methylenetetrahydropteroylpentaglutamate compared to 5,10-methylenetetrahydropteroylglutamate); Homo sapiens [Shin 2017]
- 5,10-methylenetetrahydropteroylpentaglutamate + NADP+ -> 5,10-methenyltetrahydropteroylpentaglutamate + NADPH + H+ (NAD+-dependent dehydrogenase activity of MTHFD2L with the substrate 5,10-methylenetetrahydropteroylglutamate is 3.4fold higher than its NADP+-dependent activity under saturating substrate conditions. While the NAD+-dependent activity of MTHFD2 slightly decreases, its maximal NADP+-dependent activity considerably increases with 5,10-methylenetetrahydropteroylpentaglutamate compared to 5,10-methylenetetrahydropteroylglutamate); Homo sapiens [Shin 2017]
- 5,10-methylenetetrahydropteroylpoly-L-glutamate + NADP+ -> 5,10-methenyltetrahydropteroylpoly-L-glutamate + NADPH + H+; Mus musculus, Mus musculus C57BL/6 [Shin 2014]
- 5,10-methylenetetrahydropteroyltriglutamate + NADP+ -> 5,10-methenyltetrahydropteroyltriglutamate + NADPH; Clostridium cylindrosporum, Bos taurus [Uyeda 1967, Yeh 1965]
- DL-tetrahydrofolic acid + NADP+ -> ?; Pisum sativum [Cossins 1970]
- DL-tetrahydropteroyl-L-aspartate + NADP+ -> ?; Bos taurus [Yeh 1965]
- formaldehyde + NADP+ -> ?; Pisum sativum [Cossins 1970]
- tetrahydropteroylglutamic acid + NADP+ -> ?; Pisum sativum [Cossins 1993, Kirk 1995]
- tetrahydropteroylpentaglutamate + NADP+ -> ?; Pisum sativum [Kirk 1995]

Cofactors:
- enzyme MTHFD2L uses both NAD+ and NADP+ for methylenetetrahydrofolate dehydrogenase activity but requires both phosphate and Mg2+ when using NAD+; Rattus norvegicus [Shin 2014]
- the enzyme MTHFD2L uses both NAD+ and NADP+ for methylenetetrahydrofolate dehydrogenase activity but requires both phosphate and Mg2+ when using NAD+; Mus musculus [Shin 2014]
- the recombinant Bombyx mori MTHFD (bmMTHFD) recognizes 5,10-methylenetetrahydrofolate and 5,10-methenyltetrahydrofolate as substrates in the presence of NADP+ as well as NAD+; Bombyx mori [Haque 2019]
- NAD+; Mus musculus, Rattus norvegicus, Bombyx mori [Shin 2014, Haque 2019]
- NAD+ (23% of the activity with NADP+); Pisum sativum [Cossins 1970]
- NAD+ (NADP+ preferred cofactor in vivo); Photobacterium phosphoreum [Pawelek 1996]
- NAD+ (instead of NADP as in cytosolic dehydrogenase precursor (higher Km and lower Vmax with NADP)); Homo sapiens [Christensen 2008]
- NAD+ (mitochondrial dehydrogenase activity); Homo sapiens [Christensen 2008]
- NAD+ (prefers NADP+ as a cofactor, rather than NAD+); Thermoplasma acidophilum [Kim 2008]
- NAD+ (the enzyme exhibits dual redox cofactor specificity, utilizing either NADP+ or NAD+. NAD+-dependent dehydrogenase activity of MTHFD2 with the substrate 5,10-methylenetetrahydropteroylglutamate is 8.5fold higher than its NADP+-dependent activity. While the NAD+-dependent activity of MTHFD2 slightly decreases, its maximal NADP+-dependent activity considerably increases with 5,10-methylenetetrahydropteroylpentaglutamate compared to 5,10-methylenetetrahydropteroylglutamate); Homo sapiens [Shin 2017]
- NAD+ (the enzyme exhibits dual redox cofactor specificity, utilizing either NADP+ or NAD+. NAD+-dependent dehydrogenase activity of MTHFD2L with the substrate 5,10-methylenetetrahydropteroylglutamat is 3.4fold higher than its NADP+-dependent activity under saturating substrate conditions. While the NAD+-dependent activity of MTHFD2 slightly decreases, its maximal NADP+-dependent activity considerably increases with 5,10-methylenetetrahydropteroylpentaglutamate compared to 5,10-methylenetetrahydropteroylglutamate); Homo sapiens [Shin 2017]
- NADH; Mus musculus, Rattus norvegicus, Bombyx mori [Shin 2014, Haque 2019]
- NADP+; Sus scrofa, Saccharomyces cerevisiae, Ovis aries, Pisum sativum, Oryctolagus cuniculus, Photobacterium phosphoreum, Mus musculus, Homo sapiens, Enterococcus faecium, Moorella thermoacetica, Clostridium cylindrosporum, Salmonella enterica subsp. enterica serovar Typhimurium, Bos taurus, Arthrobacter globiformis, Leishmania major, Thermoplasma acidophilum, Rattus norvegicus, Clostridium perfringens, Bombyx mori [Paukert 1980, Cossins 1993, Villar 1985, Tan 1977, Kirk 1995, Pawelek 1996, Mackenzie 1988, Albrecht 1968, Ljungdahl 1980, Uyeda 1967, O'Brien 1973, Dalal 1967, Ramasastri 1962, Yeh 1965, MacKenzie 1980, Gardam 1988, Paukert 1976, Cossins 1970, Pawelek 1998, Casaite 2004, Christensen 2009, Murta 2009, Christensen 2008, Lee 2011, Eadsforth 2012]
- NADP+; further papers [Shin 2014, Aluri 2016, Cui 2020, Haque 2019]
- NADP+ (dependent on); Homo sapiens, Rattus norvegicus [Bolusani 2011]
- NADP+ (no dependence on NAD+ in presence of K3PO4 and MgCl2 (required for human mitochondrial NAD+ dependent activity of bifunctional dehydrogenase cyclase)); Leishmania major [Murta 2009]
- NADP+ (no reduction of NAD+); Hyphomicrobium zavarzinii [Goenrich 2002]
- NADP+ (prefers NADP+ as a cofactor, rather than NAD+); Thermoplasma acidophilum [Kim 2008]
- NADP+ (reverse cyclohydrolase activity is stimulated by the NADP analog 2',5'-ADP twofold); Homo sapiens [Christensen 2008]
- NADP+ (the enzyme exhibits dual redox cofactor specificity, utilizing either NADP+ or NAD+. NAD+-dependent dehydrogenase activity of MTHFD2 with the substrate 5,10-methylenetetrahydropteroylglutamate is 8.5fold higher than its NADP+-dependent activity. While the NAD+-dependent activity of MTHFD2 slightly decreases, its maximal NADP+-dependent activity considerably increases with 5,10-methylenetetrahydropteroylpentaglutamate compared to 5,10-methylenetetrahydropteroylglutamate); Homo sapiens [Shin 2017]
- NADP+ (the enzyme exhibits dual redox cofactor specificity, utilizing either NADP+ or NAD+. NAD+-dependent dehydrogenase activity of MTHFD2L with the substrate 5,10-methylenetetrahydropteroylglutamate is 3.4fold higher than its NADP+-dependent activity under saturating substrate conditions. While the NAD+-dependent activity of MTHFD2 slightly decreases, its maximal NADP+-dependent activity considerably increases with 5,10-methylenetetrahydropteroylpentaglutamate compared to 5,10-methylenetetrahydropteroylglutamate); Homo sapiens [Shin 2017]
- NADP+ (the hydrogenase can also us NADP+ but with a higher Km value and lower Vmax than NAD+); Homo sapiens [Christensen 2008]
- NADPH; Mus musculus, Rattus norvegicus, Homo sapiens, Bombyx mori [Shin 2014, Cui 2020, Haque 2019]

Metals and ions:
- phosphate appears to counteract the Mg2+ effect with NADP+; Mus musculus, Rattus norvegicus [Shin 2014]
- inorganic phosphate (required for activity, competitive inhibitor of NADP); Homo sapiens [Christensen 2008]
- K+ (and other monovalent metal cations); Saccharomyces cerevisiae, Bos taurus [Paukert 1980, Ramasastri 1962, Yeh 1965]
- Mg2+ (absolutely required for activity); Homo sapiens [Christensen 2008]
- Mg2+ (for binding NAD+); Homo sapiens [Mackenzie 1988]
- Mg2+ (required for activity); Homo sapiens [Christensen 2008]
- Mg2+ (required for methylenetetrahydrofolate dehydrogenase activity with NADH); Mus musculus, Rattus norvegicus [Shin 2014]
- Mn2+ (required for activity when Mg2+ is absent); Homo sapiens [Christensen 2008]
- phosphate (required for methylenetetrahydrofolate dehydrogenase activity with NADH); Mus musculus, Rattus norvegicus [Shin 2014]

Activators (+):
- 2,3-Dimercaptopropanol (the most effective thiol); Saccharomyces cerevisiae [Ramasastri 1962]
- 2-mercaptoethanol; Saccharomyces cerevisiae [Ramasastri 1962]
- cysteine; Saccharomyces cerevisiae [Ramasastri 1962]
- formaldehyde (maximal activity at 0.3 mM); Saccharomyces cerevisiae [Ramasastri 1962]
- glutathione; Saccharomyces cerevisiae [Ramasastri 1962]
- phosphate (effect on the NAD+-dependent dehydrogenase activity); Photobacterium phosphoreum [Pawelek 1996]

Enzyme: EC 1.5.1.5: methylenetetrahydrofolate dehydrogenase (NADP+).
Synonyms: 5, 10-methylenetetrahydrofolate dehydrogenase, 5,10-CH2-THF dehydrogenase, 5,10-mehtylene tetrahydrofolate dehydrogenase, 5,10-methenyltetrahydrofolate cyclohydrolase/5,10-methylene tetrahydrofolate dehydrogenase, 5,10-methylenetetrahydrofolate dehydrogenase, 5,10-methylenetetrahydrofolate dehydrogenase/cyclohydrolase, ADE3, Cpe FolD, dehydrogenasse-cyclohydrolase-synthetase, DHCH, DHCH1, FolD, methylene tetrahydrofolate dehydrogenase/cyclohydrolase, methylenetetrahydrofolate dehydrogenase, methylenetetrahydrofolate dehydrogenase-methenyltetrahydrofolate cyclohydrolase-formyltetrahydrofolate synthetase, MIS1, mitochondrial methylenetetrahydrofolate dehydrogenase, MTHFD1, MTHFD1 protein, MTHFD2, MTHFD2 protein, MTHFD2L, MTHFDC, N5,N10-methylenetetrahydrofolate dehydrogenase, N5,N10-methylenetetrahydrofolate dehydrogenase/cyclohydrolase, NAD-dependent methylenetetrahydrofolate dehydrogenase-cyclohydrolase, NADP-dependent 5,10-methylene-THF dehydrogenase
KEGG pathways: Folate biosynthesis; Microbial metabolism in diverse environments; One carbon pool by folate
MetaCyc pathways: dTMP de novo biosynthesis (mitochondrial); folate transformations I; folate transformations II (plants); folate transformations III (E. coli); formaldehyde oxidation VII (THF pathway); formate assimilation into 5,10-methylenetetrahydrofolate; purine nucleobases degradation II (anaerobic); reductive acetyl coenzyme A pathway I (homoacetogenic bacteria); reductive glycine pathway of autotrophic CO2 fixation; tetrahydrofolate biosynthesis I
BRENDA pathways: purine metabolism; reductive acetyl coenzyme A pathway; tetrahydrofolate metabolism
Protein:
- Ovis aries, Saccharomyces cerevisiae, Sus scrofa, Oryctolagus cuniculus, Photobacterium phosphoreum, Escherichia coli, Escherichia coli B / ATCC 11303, Moorella thermoacetica, Clostridium cylindrosporum, Homo sapiens, Mus musculus, Bos taurus, Elaphe quadrivirgata, no activity in Methylobacterium extorquens, Arthrobacter globiformis, Leishmania major, Rattus norvegicus, Bombyx mori [Paukert 1980, Villar 1985, Cohen 1978, Tan 1977, Pawelek 1996, Dev 1978, Harvey 1975, Ljungdahl 1980, Uyeda 1967, O'Brien 1973, Ramasastri 1962, Paukert 1977, Hum 1988, MacKenzie 1980, MacKenzie 1973, Ross 1984, Gardam 1988, Paukert 1976, Yoshida 1972, Pelletier J.N.; MacKenzie 1995, Pawelek 1998, Goenrich 2002, Casaite 2004, Murta 2009, Christensen 2008]
- further papers [Bi 2010, Bolusani 2011, Haque 2019]
- L. cv. Homesteader; Pisum sativum [Cossins 1993, Kirk 1995, Cossins 1970]
- MCF-7, M4, LS-180, CCRF-CEM, MG-63; Homo sapiens [Mackenzie 1988]
- P9, BN/2, P8115, EL4,YAC, 3T3; Mus musculus [Mackenzie 1988]
- ZV580; Hyphomicrobium zavarzinii, Hyphomicrobium zavarzinii ZV580 [Goenrich 2002]
- enzyme is unique in mammals; Homo sapiens [Christensen 2008]
- male white leghorns, 6-9 months; Gallus gallus bankiva [Yoshida 1972]
- strain DSM 1728; Thermoplasma acidophilum [Kim 2008]
- strain LT-2; Salmonella enterica subsp. enterica serovar Typhimurium [Dalal 1967]
- var.durans Ak, an amethopterin-resistent mutant; Enterococcus faecium [Albrecht 1968]
- young calves; Bos taurus [Yeh 1965]
- folD (P24186); Escherichia coli, Escherichia coli K12 [Sah 2015, Sah 2018]
- folD (Q05213); Thermoplasma acidophilum [Lee 2011]
- folD (Q0TPD4) (folD (Q0TPD4): monofunctional methylenetetrahydrofolate dehydrogenase. No methenyltetrahydrofolate cyclohydrolase activity); Clostridium perfringens [Aluri 2016]
- MTHFD1 (P11586); Homo sapiens [Christensen 2009, Bueno 2019]
- MTHFD1 (P11586) (MTHFD1); Homo sapiens [Cui 2020]
- MTHFD2 (P13995); Homo sapiens [Hitzel 2018]
- MTHFD2 (P13995), MTHFD2L (Q9H903); Homo sapiens [Shin 2017]
- Mthfd2l (D3YZG8); Mus musculus, Mus musculus C57BL/6 [Shin 2014]
- Mthfd2l (D3ZUA0); Rattus norvegicus [Shin 2014]
- Q4Q9F9; Leishmania major, Leishmania major Fridlin [Eadsforth 2012]

References:
[Paukert 1980] Paukert, J.L.; Rabinowitz, J.C. Formyl-methenyl-methylenetetrahydrofolate synthetase (combined): a multifunctional protein in eukaryotic folate metabolism (1980), Methods Enzymol., 66, 616-626.
[Cossins 1993] Cossins, E.A.; Kirk, C.D.; Imeson, H.C.; Zheng, L.l. Enzymes for synthesis of 10-formyltetrahydrofolate in plants. Characterization of a monofunctional 10-formyltetrahydrofolate synthetase and copurification of 5,10-methylenetetrahydrofolate dehydrogenase and 5,10-methenyltetrahydrofolate cyclohydrolase activities (1993), Adv. Exp. Med. Biol., 338, 707-710.
[Villar 1985] Villar, E.; Schuster, B.; Peterson, D.; Schirch, V. C1-Tetrahydrofolate synthase from rabbit liver. Structural and kinetic properties of the enzyme and its two domains (1985), J. Biol. Chem., 260, 2245-2252.
[Cohen 1978] Cohen, L.; MacKenzie, R.E. Methylenetetrahydrofolate dehydrogenase-methenyltetrahydrofolate cyclohydrolase-formyltetrahydrofolate synthetase from porcine liver. Interaction between the dehydrogenase and cyclohydrolase activities of the multifunctional enzyme (1978), Biochim. Biophys. Acta, 522, 311-317.
[Tan 1977] Tan, L.U.L.; Drury, E.J.; MacKenzie, R.E. Methylenetetrahydrofolate dehydrogenase-methenyltetrahydrofolate cyclohydrolase-formyltetrahydrofolate synthetase. A multifunctional protein from porcine liver (1977), J. Biol. Chem., 252, 1117-1122.
[Kirk 1995] Kirk, C.D.; Chen, L.; Imeson, H.C.; Cossins, E.A. A 5,10-methylenetetrahydrofolate dehydrogenase: 5,10-methenyltetrahydrofolate cyclohydrolase protein from Pisum sativum (1995), Phytochemistry, 39, 1309-1317.
[Pawelek 1996] Pawelek, P.D.; MacKenzie, R.E. Methylenetetrahydrofolate dehydrogenase-cyclohydrolase from Photobacterium phosphoreum shares properties with a mammalian mitochondrial homologue (1996), Biochim. Biophys. Acta, 1296, 47-54.
[Mackenzie 1988] Mackenzie, R.E.; Mejia, N.; Yang, X.M. Methylenetetrahydrofolate dehydrogenases in normal and transformed mammalian cells (1988), Adv. Enzyme Regul., 27, 31-39.
[Albrecht 1968] Albrecht, A.M.; Pearce, F.K.; Hutchinson, D.J. Methylenetetrahydrofolate dehydrogenase of the amethopterin-resistant strain Streptococcus faecium var. durans A and its repressibility by serine (1968), J. Bacteriol., 95, 1779-1789.
[Dev 1978] Dev, I.K.; Harvey, R.J. A complex of N5,N10-methylenetetrahydrofolate dehydrogenase and N5,N10-methenyltetrahydrofolate cyclohydrolase in Escherichia coli. Purification, subunit structure, and allosteric inhibition by N10-formyltetrahydrofolate (1978), J. Biol. Chem., 253, 4245-4253.
[Harvey 1975] Harvey, R.J.; Dev, I.K. Regulation in the folate pathway of Escherichia coli (1975), Adv. Enzyme Regul., 13, 99-124.
[Ljungdahl 1980] Ljungdahl, L.G.; O'Brien, W.E.; Moore, M.R.; Liu, M.T. Methylenetetrahydrofolate dehydrogenase from Clostridium formicoaceticum and methylenetetrahydrofolate dehydrogenase, methenyltetrahydrofolate cyclohydrolase (combined) from Clostridium thermoaceticum (1980), Methods Enzymol., 66, 599-609.
[Uyeda 1967] Uyeda, K.; Rabinowitz, J.C. Enzymes of clostridial purine fermentation. Methylenetetrahydrofolate dehydrogenase (1967), J. Biol. Chem., 242, 4378-4385.
[O'Brien 1973] O'Brien, W.E.; Brewer, J.M.; Ljungdahl, L.G. Purification and characterization of thermostable 5,10-methylenetetrahydrofolate dehydrogenase from Clostridium thermoaceticum (1973), J. Biol. Chem., 248, 403-408.
[Dalal 1967] Dalal, F.R.; Gots, J.S. Purification of 5,10-methylenetetrahydrofolate dehydrogenase from Salmonella typhimurium and its inhibition by purine nucleotides (1967), J. Biol. Chem., 242, 3636-3640.
[Ramasastri 1962] Ramasastri, B.V.; Blakley, R.L. 5,10-Methylenetetrahydrofolic dehydrogenase from bakers'yeast (1962), J. Biol. Chem., 237, 1982-1988.
[Paukert 1977] Paukert, J.L.; Williams, G.R.; Rabinowitz, J.C. Formyl-methenyl-methylenetetrahydrofolate synthetase (combined); correlation of enzymic activities with limited proteolytic degradation of the protein from yeast (1977), Biochem. Biophys. Res. Commun., 77, 147-154.
[Hum 1988] Hum, D.W.; Bell, A.W.; Rozen, R.; MacKenzie, R.E. Primary structure of a human trifunctional enzyme. Isolation of a cDNA encoding methylenetetrahydrofolate dehydrogenase-methenyltetrahydrofolate cyclohydrolase-formyltetrahydrofolate synthetase (1988), J. Biol. Chem., 263, 15946-15950.
[Yeh 1965] Yeh, Y.C.; Greenberg, D.M. Purification and properties of N5, N10-Methylenetetra-hydrofolate dehydrogenase of calf thymus (1965), Biochim. Biophys. Acta, 105, 279-291.
[MacKenzie 1980] MacKenzie, R.E.; Tan, L.U.L. Methylenetetrahydrofolate dehydrogenase-methenyltetrahydrofolate cyclohydrolase-formyltetrahydrofolate synthetase: a multifunctional protein from porcine liver (1980), Methods Enzymol., 66, 609-615.
[MacKenzie 1973] MacKenzie, R.E. Co-purification of three folate enzymes from porcine liver (1973), Biochem. Biophys. Res. Commun., 53, 1088-1095.
[Ross 1984] Ross, J.; Green, J.; Baugh, C.M.; MacKenzie, R.E.; Matthews, R.G. Studies on the polyglutamate specificity of methylenetetrahydrofolate dehydrogenase from pig liver (1984), Biochemistry, 23, 1796-1801.
[Gardam 1988] Gardam, M.A.; Mejia, N.R.; MacKenzie, R.E. The NADP-dependent trifunctional methylenetetrahydrofolate dehydrogenase purified from mouse liver is immunologically distinct from the mouse NAD-dependent [corrected] bifunctional enzyme [published erratum appears in Biochem Cell Biol 1988 May;66(5):459] (1988), Biochem. Cell Biol., 66, 66-70.
[Paukert 1976] Paukert, J.L.; D'Ari Straus, L.; Rabinowitz, J.C. Formyl-methyl-methylenetetrahydrofolate synthetase-(combined). An ovine protein with multiple catalytic activities (1976), J. Biol. Chem., 251, 5104-5111.
[Cossins 1970] Cossins, E.A.; Wong, K.F.; Roos, A.J. Plant N5,N10-methylenetetrahydrofolate dehydrogenase: partial purification and some general properties of the enzyme from germinating pea seedlings (1970), Phytochemistry, 9, 1463-1471.
[Yoshida 1972] Yoshida, T.; Kikuchi, G. Comparative study on major pathways of glycine and serine catabolism in vertebrate livers (1972), J. Biochem., 72, 1503-1516.
[Pelletier J.N.; MacKenzie 1995] Pelletier J.N.; MacKenzie, E. Binding and interconversion of tetrahydrofolates at a single site in the bifunctional methylenetetrahydrofolate dehydrogenase/cyclohydrolase (1995), Biochemistry, 34, 12673-12680.
[Pawelek 1998] Pawelek, P.D.; MacKenzie, R.E. Methenyltetrahydrofolate cyclohydrolase is rate limiting for the enzymatic conversion of 10-formyltetrahydrofolate to 5,10-methylenetetrahydrofolate in bifunctional dehydrogenase-cyclohydrolase enzymes (1998), Biochemistry, 37, 1109-1115.
[Goenrich 2002] Goenrich, M.; Bursy, J.; Hubner, E.; Linder, D.; Schwartz, A.C.; Vorholt, J.A. Purification and characterization of the methylene tetrahydromethanopterin dehydrogenase MtdB and the methylene tetrahydrofolate dehydrogenase FolD from Hyphomicrobium zavarzinii ZV580 (2002), Arch. Microbiol., 177, 299-303.
[Casaite 2004] Casaite, V.; Meskiene, R.; Meskys, R. Elucidation of enzymatic function encoded by folD and fic genes from dimethylglycine operon (2004), Biologia (Bratisl. ), 2, 1-4.
[Kim 2008] Kim, J.H.; Sung, M.W.; Lee, E.H.; Nam, K.H.; Hwang, K.Y. Crystallization and preliminary X-ray diffraction analysis of 5,10-methylenetetrahydrofolate dehydrogenase/cyclohydrolase from Thermoplasma acidophilum DSM 1728 (2008), J. Microbiol. Biotechnol., 18, 283-286.
[Christensen 2009] Christensen, K.E.; Rohlicek, C.V.; Andelfinger, G.U.; Michaud, J.; Bigras, J.L.; Richter, A.; Mackenzie, R.E.; Rozen, R. The MTHFD1 p.Arg653Gln variant alters enzyme function and increases risk for congenital heart defects (2009), Hum. Mutat., 30, 212-220.
[Murta 2009] Murta, S.M.; Vickers, T.J.; Scott, D.A.; Beverley, S.M. Methylene tetrahydrofolate dehydrogenase/cyclohydrolase and the synthesis of 10-CHO-THF are essential in Leishmania major (2009), Mol. Microbiol., 71, 1386-1401.
[Christensen 2008] Christensen, K.E.; Mackenzie, R.E. Mitochondrial methylenetetrahydrofolate dehydrogenase, methenyltetrahydrofolate cyclohydrolase, and formyltetrahydrofolate synthetases (2008), Vitam. Horm., 79, 393-410.
[Bi 2010] Bi, X.H.; Zhao, H.L.; Zhang, Z.X.; Liu, Q.; Zhang, J.W. Association analysis of CbetaS 844ins68 and MTHFD1 G1958A polymorphisms with Alzheimers disease in Chinese (2010), J. Neural Transm., 117, 499-503.
[Lee 2011] Lee, W.H.; Sung, M.W.; Kim, J.H.; Kim, Y.K.; Han, A.; Hwang, K.Y. Crystal structure of bifunctional 5,10-methylenetetrahydrofolate dehydrogenase/cyclohydrolase from Thermoplasma acidophilum (2011), Biochem. Biophys. Res. Commun., 406, 459-463.
[Eadsforth 2012] Eadsforth, T.C.; Cameron, S.; Hunter, W.N. The crystal structure of Leishmania major N5,N10-methylenetetrahydrofolate dehydrogenase/cyclohydrolase and assessment of a potential drug target (2012), Mol. Biochem. Parasitol., 181, 178-185.
[Bolusani 2011] Bolusani, S.; Young, B.A.; Cole, N.A.; Tibbetts, A.S.; Momb, J.; Bryant, J.D.; Solmonson, A.; Appling, D.R. Mammalian MTHFD2L encodes a mitochondrial methylenetetrahydrofolate dehydrogenase isozyme expressed in adult tissues (2011), J. Biol. Chem., 286, 5166-5174.
[Shin 2014] Shin, M.; Bryant, J.D.; Momb, J.; Appling, D.R. Mitochondrial MTHFD2L is a dual redox cofactor-specific methylenetetrahydrofolate dehydrogenase/methenyltetrahydrofolate cyclohydrolase expressed in both adult and embryonic tissues (2014), J. Biol. Chem., 289, 15507-15517 .
[Aluri 2016] Aluri, S.; Sah, S.; Miryala, S.; Varshney, U. Physiological role of FolD (methylenetetrahydrofolate dehydrogenase), FchA (methenyltetrahydrofolate cyclohydrolase) and Fhs (formyltetrahydrofolate synthetase) from Clostridium perfringens in a heterologous model of Escherichia coli (2016), Microbiology, 162, 145-155 .
[Sah 2015] Sah, S.; Varshney, U. Impact of mutating the key residues of a bifunctional 5,10-methylenetetrahydrofolate dehydrogenase-cyclohydrolase from Escherichia coli on its activities (2015), Biochemistry, 54, 3504-3513 .
[Bueno 2019] Bueno, R.; Dawson, A.; Hunter, W.N. An assessment of three human methylenetetrahydrofolate dehydrogenase/cyclohydrolase-ligand complexes following further refinement (2019), Acta Crystallogr. Sect. F, 75, 148-152 .
[Shin 2017] Shin, M.; Momb, J.; Appling, D.R. Human mitochondrial MTHFD2 is a dual redox cofactor-specific methylenetetrahydrofolate dehydrogenase/methenyltetrahydrofolate cyclohydrolase (2017), Cancer Metab., 5, 11 .
[Sah 2018] Sah, S.; Shah, R.; Govindan, A.; Varada, R.; Rex, K.; Varshney, U. Utilisation of 10-formyldihydrofolate as substrate by dihydrofolate reductase (DHFR) and 5-aminoimidazole-4-carboxamide ribonucleotide (AICAR) tranformylase/IMP cyclohydrolase (PurH) in Escherichia coli (2018), Microbiology, 164, 982-991 .
[Hitzel 2018] Hitzel, J.; Lee, E.; Zhang, Y.; Bibli, S.I.; Li, X.; Zukunft, S.; Pflueger, B.; Hu, J.; Schuermann, C.; Vasconez, A.E.; Oo, J.A.; Kratzer, A.; Kumar, S.; Rezende, F.; Josipovic, I.; Thomas, D.; Giral, H.; Schreiber, Y.; Geisslinger, G.; Fork, C.; Yang, X.; Sigala, F.; Romanoski, C.E.; Kroll, J.; Jo, H.; Lan, L.a.n.d. Oxidized phospholipids regulate amino acid metabolism through MTHFD2 to facilitate nucleotide release in endothelial cells (2018), Nat. Commun., 9, 2292 .
[Cui 2020] Cui, L.; Chen, H.; Zhao, X. The prognostic significance of immune-related metabolic enzyme MTHFD2 in head and neck squamous cell carcinoma (2020), Diagnostics (Basel), 10, 689 .
[Haque 2019] Haque, M.R.; Higashiura, A.; Nakagawa, A.; Hirowatari, A.; Furuya, S.; Yamamoto, K. Molecular structure of a 5,10-methylenetetrahydrofolate dehydrogenase from the silkworm Bombyx mori (2019), FEBS open bio, 9, 618-628 .